Reaction: L-amino acid:2-oxo-4-phenylbutyric-acid aminotransferase
KEGG reaction R10503

Equation:
2-Oxo-4-phenylbutyric acid + L-Amino acid <=> L-Homophenylalanine + 2-Oxo acid

Compounds:
L-Amino acid (C00151, C2H4NO2R)
2-Oxo acid (C00161, C2HO3R)
L-Homophenylalanine (C17235, C10H13NO2)
2-Oxo-4-phenylbutyric acid (C20327, C10H10O3)

Substrate-product pairs:
L-Homophenylalanine / 2-Oxo-4-phenylbutyric acid (RC00006)
L-Amino acid / 2-Oxo acid (RC00025)

Pathways:
Phenylalanine, tyrosine and tryptophan biosynthesis (map00400)
Metabolic pathways (map01100)
2-Oxocarboxylic acid metabolism (map01210)

Enzymes:
(EC 2.6.1.-)
